Illustrating the metabolic components contributing to drug resistance and drugs to overcome the resistance
Targeting Glucose Metabolism to Overcome Resistance to Anticancer Chemotherapy in Breast Cancer. Elizabeth Varghese, et al. Cancers (Basel). 2020 Aug;12(8):2252. PMC7464784, F2

Illustrating the metabolic components contributing to drug resistance and drugs to overcome the resistance. The five panels show various signaling pathways converging to increased glycolysis and drugs as monotherapy or combinations that modify these pathways, which help to reverse the resistance mechanism. (A) Metabolic components contributing to paclitaxel resistance include upregulated expression of GLUT, HK2, LDHA, and PFKFB3, thereby switching the metabolism of cancer cells to aerobic glycolysis. Drugs targeting these enzymes potentially downregulate aerobic glycolysis, lactate production, and drug efflux pumps. PAMAM-PTX is a conjugated drug targeted to mitochondria via GLUT []. (B) Targeting PI3K/AKT pathway and G6PDH can reverse cisplatin resistance []. (C) Increased expression of EN, PDK4, HK2, and LDHA confers resistance to tamoxifen. PI3K/AKT pathway plays an essential role in Warburg’s effect []. (D) Various combinations of drugs can reverse the glycolytic phenotype and reverse multidrug resistance. Lonidamine and 3-BrPy are already in the clinical trial phase. (E) A combination of drugs targeting HER2 can downregulate PI3K/AKT and decrease aerobic glycolysis by resensitization of cancer cells to trastuzumab. Drug interventions that inhibit the non-glycolytic and tumor-promoting functions of the enzymes/pathway components are shown as black T-ended stop bar. The red arrows indicate components and pathways that contribute to drug resistance, thereby promoting tumor progression. In contrast, the blue arrows indicate components and pathways that contribute to the reversal of drug resistance/resensitization to the drug, thus supporting tumor suppression/regression. The green T-ended stop bar indicates the reversal of resistance/resensitization to the drug.

Text mining of the figure suggests these Homo sapiens genes: PIM2, HK2, LDHA, PFKFB3, MYD88, TLR4, EN1, MTOR, ITGB5, HIF1A, LDHB, EGFR, HSF1, FGFR4, FRS2
